Equation: L-arabino-1,4-lactone 5-phosphate + H2O = 5-phospho-L-arabinonate + H(+)
Left side:
- L-arabino-1,4-lactone 5-phosphate [L-arabino-1,4-lactone-5-phosphate(2−)]: CHEBI:136753; formula C5H7O8P, charge -2; SMILES O=C1O[C@@H](COP(=O)([O-])[O-])[C@H](O)[C@H]1O
- H2O [water]: CHEBI:15377; formula H2O, charge 0; SMILES O
Right side:
- 5-phospho-L-arabinonate [5-phospho-L-arabinonate(3−)]: CHEBI:136756; formula C5H8O9P, charge -3; SMILES O=C([O-])[C@H](O)[C@@H](O)[C@@H](O)COP(=O)([O-])[O-]
- H(+) [hydron]: CHEBI:15378; formula H, charge 1; SMILES [H+]
Reaction SMILES (left to right): O=C1O[C@@H](COP(=O)([O-])[O-])[C@H](O)[C@H]1O.[H]O[H]>>O=C([O-])[C@H](O)[C@@H](O)[C@@H](O)COP(=O)([O-])[O-].[H+]
Status: approved, chemically balanced.
Specific form of: a 1,4-lactone + H2O = a 4-hydroxyacid + H(+) (RHEA:12745)

Enzymes curated in Swiss-Prot (2 proteins, 2 organisms):
- Mycoplasmopsis agalactiae (strain NCTC 10123 / CIP 59.7 / PG2) (Mycoplasma agalactiae): MAG6390 (A5IZ80; experimental; PMID:24955762)
- Mycoplasmopsis synoviae (strain 53) (Mycoplasma synoviae): MS53_0025 (Q4A724; experimental; PMID:24955762)

Literature: PMID:24955762

Enzyme classification: EC 3.1.1.104, 5-phospho-D-xylono-1,4-lactonase; EC 3.1.1.25, 1,4-lactonase
Gene Ontology function: GO:0050490 1,4-lactonase activity
Cross-references: MetaCyc RXN-19754
Rhea entry RHEA:52648.
